Transport systems of one family in the Transporter Classification Database ().

Huntingtin-interacting protein 1, HIP1, of 1037 aas and one C-terminal TMS. It plays a role in clathrin-mediated endocytosis and trafficking (Waelter et al. 2001, Mishra et al. 2001, Legendre-Guillemin et al. 2002). It is involved in regulating AMPA receptor trafficking in the central nervous system in an NMDA-dependent manner, and it regulates presynaptic nerve terminal activity.
  Example: HIP1 of Homo sapiens
  Protein: HIP1 (O00291) - Huntingtin-interacting protein 1 - Homo sapiens (Human) - 1 TMS

The entry described above is The Endomembrane Fusion/Trafficking (EMFST) Family (TC 1.N.7).